Organism: Azotobacter vinelandii (strain DJ / ATCC BAA-1303)

Sub-pathway: N-acetyl-alpha-D-glucosamine 1-phosphate from alpha-D-glucosamine 6-phosphate (route II)
Step 2 of 2: Bifunctional protein GlmU, gene glmU (Avin_51920), UniProt C1DMJ0, EC 2.7.7.23, 2.3.1.157
  alpha-D-glucosamine 1-phosphate + acetyl-CoA = N-acetyl-alpha-D-glucosamine 1-phosphate + CoA + H(+) [RHEA:13725]
  N-acetyl-alpha-D-glucosamine 1-phosphate + UTP + H(+) = UDP-N-acetyl-alpha-D-glucosamine + diphosphate [RHEA:13509]
  Cofactors: Mg(2+)
  Location: Cytoplasm
  Evidence for the pathway: by sequence model

Sub-pathway: UDP-N-acetyl-alpha-D-glucosamine from N-acetyl-alpha-D-glucosamine 1-phosphate
Step 1 of 1: Bifunctional protein GlmU, gene glmU (Avin_51920), UniProt C1DMJ0, EC 2.7.7.23, 2.3.1.157
  alpha-D-glucosamine 1-phosphate + acetyl-CoA = N-acetyl-alpha-D-glucosamine 1-phosphate + CoA + H(+) [RHEA:13725]
  N-acetyl-alpha-D-glucosamine 1-phosphate + UTP + H(+) = UDP-N-acetyl-alpha-D-glucosamine + diphosphate [RHEA:13509]
  Cofactors: Mg(2+)
  Location: Cytoplasm
  Evidence for the pathway: by sequence model

Pathway: UDP-N-acetyl-alpha-D-glucosamine biosynthesis (nucleotide-sugar biosynthesis) in Azotobacter vinelandii (strain DJ / ATCC BAA-1303).
